Astrocytes influence plasticity
Astrocytes control the critical period of circuit wiring. Paulo Kofuji, et al. Science. ;373(6550):29-30. PMC10246432, F1

During development of the mammalian brain’s primary visual cortex, astrocytes regulate the so-called critical period during which plasticity allows the neural network to form. This depends on a signaling pathway controlled by connexin 30.ROCK2, Rho-associated coiled-coil–containing protein kinase 2; MMP9, matrix metalloproteinase 9
